Equation: 2'-deamino-2'-hydroxyparomamine + UDP-alpha-D-kanosamine = kanamycin X + UDP + H(+)
Participants:
- 2'-deamino-2'-hydroxyparomamine [2'-deamino-2'-hydroxyparomamine(2+)]: CHEBI:65071; formula C12H26N2O8, charge 2; SMILES [NH3+][C@@H]1C[C@H]([NH3+])[C@@H](O[C@H]2O[C@H](CO)[C@@H](O)[C@H](O)[C@H]2O)[C@H](O)[C@H]1O
- UDP-alpha-D-kanosamine [UDP-α-D-kanosamine(1−)]: CHEBI:71964; formula C15H24N3O16P2, charge -1; SMILES [NH3+][C@@H]1[C@@H](O)[C@@H](OP(=O)([O-])OP(=O)([O-])OC[C@H]2O[C@@H](n3ccc(=O)[nH]c3=O)[C@H](O)[C@@H]2O)O[C@H](CO)[C@H]1O
- kanamycin X [kanamycin X(3+)]: CHEBI:72756; formula C18H38N3O12, charge 3; SMILES [NH3+][C@@H]1[C@@H](O)[C@@H](O[C@@H]2[C@@H](O)[C@H](O[C@H]3O[C@H](CO)[C@@H](O)[C@H](O)[C@H]3O)[C@@H]([NH3+])C[C@H]2[NH3+])O[C@H](CO)[C@H]1O
- UDP [UDP(3−)]: CHEBI:58223; formula C9H11N2O12P2, charge -3; SMILES O=c1ccn([C@@H]2O[C@H](COP(=O)([O-])OP(=O)([O-])[O-])[C@@H](O)[C@H]2O)c(=O)[nH]1
- H(+) [hydron]: CHEBI:15378; formula H, charge 1; SMILES [H+]
Reaction SMILES (left to right): [NH3+][C@@H]1C[C@H]([NH3+])[C@@H](O[C@H]2O[C@H](CO)[C@@H](O)[C@H](O)[C@H]2O)[C@H](O)[C@H]1O.[NH3+][C@@H]1[C@@H](O)[C@@H](OP(=O)([O-])OP(=O)([O-])OC[C@H]2O[C@@H](N3C=CC(=O)NC3=O)[C@H](O)[C@@H]2O)O[C@H](CO)[C@H]1O>>[NH3+][C@@H]1[C@@H](O)[C@@H](O[C@@H]2[C@@H](O)[C@H](O[C@H]3O[C@H](CO)[C@@H](O)[C@H](O)[C@H]3O)[C@@H]([NH3+])C[C@H]2[NH3+])O[C@H](CO)[C@H]1O.O=C1C=CN([C@@H]2O[C@H](COP(=O)([O-])OP(=O)([O-])[O-])[C@@H](O)[C@H]2O)C(=O)N1.[H+]
Status: approved, chemically balanced.

Enzymes curated in Swiss-Prot (1 proteins, 1 organisms):
- Streptomyces kanamyceticus: kanE (Q65CC7; experimental; PMID:21983602)

Literature: PMID:19911031, PMID:22374809, PMID:21983602

Enzyme classification: EC 2.4.1.301, 2'-deamino-2'-hydroxyneamine 1-alpha-D-kanosaminyltransferase
Cross-references: MetaCyc RXN-13124; KEGG R10427
Rhea entry RHEA:35791.
